Compound: 3beta-Hydroxy-16-phosphonopregn-5-en-20-one monoethyl ester
KEGG compound C15173
Also called: (3beta-Hydroxy-20-oxopregn-5-en-16-yl)phosphonic acid monoethyl ester

Properties:
* Formula: C23H37O5P
* Exact mass: 424.2379
* Mol weight: 424.5106

Cross-references:
* PubChem: 17396170
* ChEBI: 79691
* NIKKAJI: J2.793.250I
